Automatic matches of the figure's words to Homo sapiens gene names (unchecked): DHODH, OMP, DHFR

Caption: (A) Purine nucleotide synthesis. The first reaction in purine production generates 5-phosphoribosyl-1-pyrophosphatae (PRPP) from ribose 5-phosphate (R5P). The second step is catalyzed by PRPP amidotransferase, and commits PRPP to purine synthesis. This step can be inhibited by the antimetabolites, 6-mercaptopurine (6-MP) and 6-thioguanine (6-TG). Subsequent steps in the pathway assemble the purine ring and result in the formation of inosine monophosphate (IMP), which in turn can be converted to either adenosine monophosphate (AMP) or guanosine monophosphate (GMP) by distinct reactions. The synthesis of the purine ring requires N10-formyl-tetrahydrofolate (CHO-THF) via a reaction that can be inhibited by pemetrexed.(B) Pyrimidine nucleotide synthesis. Pyrimidine nucleotide synthesis begins with the conversion of carbamoyl phosphate to the pyrimidine base orotate. One of the steps in pathway is catalyzed by dihydroorotate dehydrogenase (DHODH), which can be inhibited by brequinar sodium and leflunomide. Next, orotate is combined with PRPP to generate orotate monophosphate (OMP), which is subsequently converted to uridine monophosphate (UMP). UMP can be phosphorylated to form UDP and UTP, and the latter can be further converted to citidine triphosphate (CTP). Uridine nucleotides can also be used for de novo thymine nucleotide synthesis. UDP is converted to deoxy-UMP (dUMP), and the enzyme thymidylate synthase (TS) generates dTMP by catalyzing the methylation of dUMP using N5,N10-methylene-tetrahydrofolate (CH2-THF) as the methyl donor. TS activity is inhibited by the antipyrimidine 5-fluorouracil (5-FU) and the 5-FU pro-drug capecitabine. Thymidine synthesis can also be inhibited by the antifolates aminopterin, methotrexate, and pemetrexed, as these drugs inhibit the enzyme dihydrofolate reductase (DHFR), limiting the availability of CH2-THF.
Paper: Targeting Metabolism for Cancer Therapy. Alba Luengo, et al. Cell Chem Biol. ;24(9):1161-1180. PMC5744685, F1
Pathway figure: Targeting Metabolism for Cancer Therapy
